SC 514
organism not stated, Comparative Toxicogenomics Database, MeSH C477523

SC 514 results in decreased activity of protein:
- IKBKB (PMID 22363678)
- NFKBIA (PMID 20354174)
